Pathway figure: Schematic of the NRG-1/ErbB pathway in the normal and diabetic heart
Paper: Type 1 diabetes mellitus abrogates compensatory augmentation of myocardial neuregulin-1β/ErbB in response to myocardial infarction resulting in worsening heart failure. Oghenerukevwe Odiete, et al. Cardiovasc Diabetol. 2013;12:52-52. PMC3617023, F7
Automatic matches of the figure's words to Homo sapiens gene names (unchecked): NRG1, PIK3CA, PIK3CB, PIK3CD, PIK3CG, PIK3R3, PIK3R4, PIK3R5, PIK3R6, PIK3R1, PIK3R2, AKT1, AKT2, AKT3, MDM2, TP53, TP63, TP73, EGFR, ERBB2, ERBB3, ERBB4

Caption: Schematic of the NRG-1/ErbB pathway in the normal and diabetic heart. (A) Schematic of the NRG-1/ErbB pathway in the normal heart. NRG-1/ErbB activates a number of downstream signaling cascades, such as PI3-kinase, AKT, and MDM2. Activation of MDM2 causes ubiquitination and resultant degradation of p53 resulting in the latency of p53 action. (B) Proposed molecular mechanism of action by which type 1 DM suppresses the myocardial NRG-1/ErbB pathway. Degradation and decreased expression of MDM2 induced by type 1 DM may appreciably reduce the inhibitory effects that MDM2 typically has on p53 and as such may represent a potential molecular mechanism for diabetes-induced cardiac cell death and associated cardiomyopathy.
